TREX complex

Organism: Homo sapiens

Subunits
Spliceosome RNA helicase DDX39B (DDX39B, UniProt Q13838), EC 3.6.4.13. Component of the THO subcomplex of the TREX complex. The TREX complex specifically associates with spliced mRNA and not with unspliced pre-mRNA. It is recruited to spliced mRNAs by a transcription-independent mechanism. Binds to mRNA upstream of the exon-junction complex (EJC) and is recruited in a splicing- and cap-dependent manner to a region near the 5' end of the mRNA where it functions in mRNA export. The recruitment occurs via an interaction between ALYREF/THOC4 and the cap-binding protein NCBP1. DDX39B functions as a bridge between ALYREF/THOC4 and the THO complex. The TREX complex is essential for the export of Kaposi's sarcoma-associated herpesvirus (KSHV) intronless mRNAs and infectious virus production. The recruitment of the TREX complex to the intronless viral mRNA occurs via an interaction between KSHV ORF57 protein and ALYREF/THOC4. Splice factor that is required for the first ATP-dependent step in spliceosome assembly and for the interaction of U2 snRNP with the branchpoint. Has both RNA-stimulated ATP binding/hydrolysis activity and ATP-dependent RNA unwinding activity. Even with the stimulation of RNA, the ATPase activity is weak. Can only hydrolyze ATP but not other NTPs. The RNA stimulation of ATPase activity does not have a strong preference for the sequence and length of the RNA. However, ssRNA stimulates the ATPase activity much more strongly than dsRNA. Can unwind 5' or 3' overhangs or blunt end RNA duplexes in vitro. The ATPase and helicase activities are not influenced by U2AF2 and ALYREF/THOC4.
THO complex subunit 1 (THOC1, UniProt Q96FV9). Required for efficient export of polyadenylated RNA. Acts as component of the THO subcomplex of the TREX complex which is thought to couple mRNA transcription, processing and nuclear export, and which specifically associates with spliced mRNA and not with unspliced pre-mRNA. TREX is recruited to spliced mRNAs by a transcription-independent mechanism, binds to mRNA upstream of the exon-junction complex (EJC) and is recruited in a splicing- and cap-dependent manner to a region near the 5' end of the mRNA where it functions in mRNA export to the cytoplasm via the TAP/NFX1 pathway. The TREX complex is essential for the export of Kaposi's sarcoma-associated herpesvirus (KSHV) intronless mRNAs and infectious virus production. Regulates transcriptional elongation of a subset of genes. Involved in genome stability by preventing co-transcriptional R-loop formation.
THO complex subunit 2 (THOC2, UniProt Q8NI27). Required for efficient export of polyadenylated RNA and spliced mRNA. Acts as component of the THO subcomplex of the TREX complex which is thought to couple mRNA transcription, processing and nuclear export, and which specifically associates with spliced mRNA and not with unspliced pre-mRNA. TREX is recruited to spliced mRNAs by a transcription-independent mechanism, binds to mRNA upstream of the exon-junction complex (EJC) and is recruited in a splicing- and cap-dependent manner to a region near the 5' end of the mRNA where it functions in mRNA export to the cytoplasm via the TAP/NFX1 pathway. The TREX complex is essential for the export of Kaposi's sarcoma-associated herpesvirus (KSHV) intronless mRNAs and infectious virus production. THOC2 (and probably the THO complex) is involved in releasing mRNA from nuclear speckle domains. Required for NXF1 localization to the nuclear rim.
THO complex subunit 3 (THOC3, UniProt Q96J01). Required for efficient export of polyadenylated RNA and spliced mRNA. Acts as component of the THO subcomplex of the TREX complex which is thought to couple mRNA transcription, processing and nuclear export, and which specifically associates with spliced mRNA and not with unspliced pre-mRNA. TREX is recruited to spliced mRNAs by a transcription-independent mechanism, binds to mRNA upstream of the exon-junction complex (EJC) and is recruited in a splicing- and cap-dependent manner to a region near the 5' end of the mRNA where it functions in mRNA export to the cytoplasm via the TAP/NFX1 pathway. The TREX complex is essential for the export of Kaposi's sarcoma-associated herpesvirus (KSHV) intronless mRNAs and infectious virus production.
THO complex subunit 4 (ALYREF, UniProt Q86V81). Export adapter involved in nuclear export of spliced and unspliced mRNA. Binds mRNA which is thought to be transferred to the NXF1-NXT1 heterodimer for export (TAP/NFX1 pathway). Component of the TREX complex which is thought to couple mRNA transcription, processing and nuclear export, and specifically associates with spliced mRNA and not with unspliced pre-mRNA. TREX is recruited to spliced mRNAs by a transcription-independent mechanism, binds to mRNA upstream of the exon-junction complex (EJC) and is recruited in a splicing- and cap-dependent manner to a region near the 5' end of the mRNA where it functions in mRNA export to the cytoplasm. TREX recruitment occurs via an interaction between ALYREF/THOC4 and the cap-binding protein NCBP1. The TREX complex is essential for the export of Kaposi's sarcoma-associated herpesvirus (KSHV) intronless mRNAs and infectious virus production; ALYREF/THOC4 mediates the recruitment of the TREX complex to the intronless viral mRNA. Required for TREX complex assembly and for linking DDX39B to the cap-binding complex (CBC). In conjunction with THOC5 functions in NXF1-NXT1 mediated nuclear export of HSP70 mRNA; both proteins enhance the RNA binding activity of NXF1 and are required for NXF1 localization to the nuclear rim. Involved in the nuclear export of intronless mRNA; proposed to be recruited to intronless mRNA by ATP-bound DDX39B. Involved in transcription elongation and genome stability.
THO complex subunit 5 homolog (THOC5, UniProt Q13769). Acts as component of the THO subcomplex of the TREX complex which is thought to couple mRNA transcription, processing and nuclear export, and which specifically associates with spliced mRNA and not with unspliced pre-mRNA. TREX is recruited to spliced mRNAs by a transcription-independent mechanism, binds to mRNA upstream of the exon-junction complex (EJC) and is recruited in a splicing- and cap-dependent manner to a region near the 5' end of the mRNA where it functions in mRNA export to the cytoplasm via the TAP/NFX1 pathway. The TREX complex is essential for the export of Kaposi's sarcoma-associated herpesvirus (KSHV) intronless mRNAs and infectious virus production. THOC5 in conjunction with ALYREF/THOC4 functions in NXF1-NXT1 mediated nuclear export of HSP70 mRNA; both proteins enhance the RNA binding activity of NXF1 and are required for NXF1 localization to the nuclear rim. Involved in transcription elongation and genome stability. Involved in alternative polyadenylation site choice by recruiting CPSF6 to 5' region of target genes; probably mediates association of the TREX and CFIm complexes.
THO complex subunit 6 homolog (THOC6, UniProt Q86W42). Acts as component of the THO subcomplex of the TREX complex which is thought to couple mRNA transcription, processing and nuclear export, and which specifically associates with spliced mRNA and not with unspliced pre-mRNA. TREX is recruited to spliced mRNAs by a transcription-independent mechanism, binds to mRNA upstream of the exon-junction complex (EJC) and is recruited in a splicing- and cap-dependent manner to a region near the 5' end of the mRNA where it functions in mRNA export to the cytoplasm via the TAP/NFX1 pathway. The TREX complex is essential for the export of Kaposi's sarcoma-associated herpesvirus (KSHV) intronless mRNAs and infectious virus production. Plays a role in apoptosis negative control involved in brain development.
THO complex subunit 7 homolog (THOC7, UniProt Q6I9Y2). Required for efficient export of polyadenylated RNA. Acts as component of the THO subcomplex of the TREX complex which is thought to couple mRNA transcription, processing and nuclear export, and which specifically associates with spliced mRNA and not with unspliced pre-mRNA. TREX is recruited to spliced mRNAs by a transcription-independent mechanism, binds to mRNA upstream of the exon-junction complex (EJC) and is recruited in a splicing- and cap-dependent manner to a region near the 5' end of the mRNA where it functions in mRNA export to the cytoplasm via the TAP/NFX1 pathway. The TREX complex is essential for the export of Kaposi's sarcoma-associated herpesvirus (KSHV) intronless mRNAs and infectious virus production.